MNXR160781: Phosphatidylinositol 3-phosphatase (16:0/20:5(5Z,8Z,11Z,14Z,17Z))

Reaction: Phosphatidylinositol(16:0/20:5(5Z,8Z,11Z,14Z,17Z)) (MNXM1093611) + phosphate (MNXM9) = 1-Phosphatidyl-1D-myo-inositol 3-phosphate(16:0/20:5(5Z,8Z,11Z,14Z,17Z)) (MNXM1093631) + H2O (WATER)
Not balanced or not checked.
Compounds:
- Phosphatidylinositol(16:0/20:5(5Z,8Z,11Z,14Z,17Z)) (MNXM1093611; biggM:pail160205n3)
- phosphate (MNXM9; chebi:43474), HO4P, charge -2, SMILES [H]OP(=O)([O-])[O-]
- 1-Phosphatidyl-1D-myo-inositol 3-phosphate(16:0/20:5(5Z,8Z,11Z,14Z,17Z)) (MNXM1093631; biggM:pail3p160205n3)
- H2O (WATER; mnx:WATER), H2O, charge 0, SMILES [H]O[H]

The same reaction in each source database:
- BiGG PIP3P_PALM_EPA_c (Phosphatidylinositol 3-phosphatase (16:0/20:5(5Z,8Z,11Z,14Z,17Z))): Phosphate + Phosphatidylinositol(16:0/20:5(5Z,8Z,11Z,14Z,17Z)) = H2O H2O + 1-Phosphatidyl-1D-myo-inositol 3-phosphate(16:0/20:5(5Z,8Z,11Z,14Z,17Z))
